Text mining of the figure suggests these Mus musculus genes: Tme, Hcm, Hif1a

Caption: Possible mechanism to block the P2X7 receptor and inhibit the Warburg effect through RA action. Since ionotropic purine receptor P2X type 7 (P2X7) is prevented from ATP-ligand by RA blocking, uptake of calcium ion (Ca2+) is decreased and oxidative phosphorylation (OXPHOS) in the mitochondria downregulates ATP generation and release. In addition, the blocked P2X7 inhibits the phosphoinositide-3-kinase (PI3K–AKT) pathway, which downregulates the expression of glucose transporter 1 (GLUT1) in the plasma membrane with a reduction of glucose intake and mitigates pH acidification in TME due to lactate release by monocarboxylate transporter 4 (MCT4) from the aerobic glycolysis cascade. With pH regulated, there is chemiotaxis of the immune cells as DCs and macrophages, and a reduction in the secretion of cytokine IL-10 with inhibition of tumor progression. At the same time, with PI3K–AKT inhibition, there is no stimulus of hypoxia-inducible factor 1α (HIF-1α) and, consequently, a reduction in mitogenic/angiogenic inductors
Paper: Novel possibility for cutaneous melanoma treatment by means of rosmarinic acid action on purinergic signaling. Gilnei Bruno da Silva, et al. Purinergic Signal. 2022 Mar;18(1):61-81. PMC8570242, F4
Pathway figure: Novel possibility for cutaneous melanoma treatment by means of rosmarinic acid action on purinergic signaling
